A drug

## Properties
* Formula: (C16H17N9O5S3)2. HCl
* Exact mass: 1058.0796
* Mol weight: 1059.59

## Efficacy
* Antibacterial, Cell wall biosynthesis inhibitor

## Targets
* penicillin binding protein

## Pathways of the targets
* Peptidoglycan biosynthesis (ko00550)

## Interactions
* Drug interaction

## Class
* Antibacterial
* DG01710  beta-Lactam antibiotic
* DG01714  Cephalosporin skeleton group
* DG01488  Cephem
* DG01776  Third-generation cephalosporin
* DG01804  Oxyimino beta-lactam

This drug is Cefmenoxime hydrochloride (JP18/USP).
KEGG drug D01739
Also called: Bestcall (TN)

## Classification
* Anatomical Therapeutic Chemical (ATC) classification > J ANTIINFECTIVES FOR SYSTEMIC USE > J01 ANTIBACTERIALS FOR SYSTEMIC USE > J01D OTHER BETA-LACTAM ANTIBACTERIALS > J01DD Third-generation cephalosporins > J01DD05 Cefmenoxime
* Anatomical Therapeutic Chemical (ATC) classification > S SENSORY ORGANS > S01 OPHTHALMOLOGICALS > S01A ANTIINFECTIVES > S01AA Antibiotics > S01AA31 Cefmenoxime
* Anatomical Therapeutic Chemical (ATC) classification > S SENSORY ORGANS > S02 OTOLOGICALS > S02A ANTIINFECTIVES > S02AA Antiinfectives > S02AA18 Cefmenoxime
* Therapeutic category of drugs in Japan > 1  Agents affecting nervous system and sensory organs > 13  Agents affecting sensory organs > 131  Ophthalmic agents > 1317  Ophthalmic antibiotics
* Therapeutic category of drugs in Japan > 1  Agents affecting nervous system and sensory organs > 13  Agents affecting sensory organs > 132  Otic and nasal agents > 1325  Otolaryngologic antibiotics
* Drug groups > Antibacterial > DG01710  beta-Lactam antibiotic > DG01714  Cephalosporin skeleton group > DG01488  Cephem > DG00574  Cefmenoxime
* Drug groups > Antibacterial > DG01776  Third-generation cephalosporin > DG00574  Cefmenoxime
* Drug groups > Antibacterial > DG01804  Oxyimino beta-lactam > DG00574  Cefmenoxime
* Drug classes > Antibacterial > DG01488  Cephem
* Antimicrobials > Antibacterials > Cell wall biosynthesis inhibitor, beta-lactam > Third-generation cephalosporin
* Drugs listed in the Japanese Pharmacopoeia > Chemicals

## Comment
* Therapeutic category: 1317 1325
* ATC code: J01DD05 S01AA31 S02AA18
* Chemical structure group: DG00574
* Product (DG00574): D01739<JP>

## Cross-references
* CAS: 75738-58-8
* PubChem: 7848802
* ChEBI: 31370 55490
* LigandBox: D01739
* NIKKAJI: J525.995I
